MNXR199525: reaction in the MetaNetX namespace

Reaction: N-(1-deoxy-D-fructos-1-yl)-L-valine (MNXM1133004) + H2O (WATER) = aldehydo-D-glucose (MNXM1364062) + L-valine (MNXM199)
Mass and charge balanced.
Compounds:
- N-(1-deoxy-D-fructos-1-yl)-L-valine (MNXM1133004; metacycM:CPD-25236), C11H21NO7, charge 0, SMILES CC(C)[C@H]([NH2+]CC(=O)[C@@H](O)[C@H](O)[C@H](O)CO)C(=O)[O-]
- H2O (WATER; mnx:WATER), H2O, charge 0, SMILES [H]O[H]
- aldehydo-D-glucose (MNXM1364062; chebi:42758), C6H12O6, charge 0, SMILES O=C[C@H](O)[C@@H](O)[C@H](O)[C@H](O)CO
- L-valine (MNXM199; chebi:57762), C5H11NO2, charge 0, SMILES CC(C)[C@H]([NH3+])C(=O)[O-]

The same reaction in each source database:
- MetaCyc RXN-22775: aldehydo-D-glucose + L-valine => N-(1-deoxy-D-fructos-1-yl)-L-valine + H2O
